Reaction: 2-(alpha-Hydroxyethyl)thiamine diphosphate + 2-Oxobutyrate <-> Thiamine diphosphate + (S)-2-Aceto-2-hydroxybutanoate (SABIO-RK)